rhizobactin 1021 core (cpd23347) in ModelSEED biochemistry

formula C16H27N4O9, charge -1, mass 420.0; SMILES CC(=O)N(O)CCCNC(=O)CC(O)(CC(=O)NCCCN(O)C(C)=O)C(=O)[O-]; InChIKey YILWWVUXGMGOAM-UHFFFAOYSA-M

Synonyms: schizokinen

MetaCyc CPD-12313

Formed in:
- Citrate + 2 N4-acetyl-N4-hydroxy-1-aminopropane <=> 2 H2O + rhizobactin 1021 core (rxn24205)
- H2O + (E)-4-[[3-(acetylhydroxyamino)propyl]-amino]-2-hydroxy-2-[2-[3-[hydroxy(1-oxo-2-decenyl)amino]propyl]amino]-2-oxoethyl]-4-oxobutanoic acid => H+ + octanoate + rhizobactin 1021 core (rxn42952)
- ATP + N4-acetyl-N4-hydroxy-1-aminopropane + (citryl)-N-(3-aminopropyl)-N-hydroxyacetamide <=> PPi + AMP + H+ + rhizobactin 1021 core (rxn44948)
Consumed in:
- rhizobactin 1021 core + a-lipid-moiety <=> (E)-4-[[3-(acetylhydroxyamino)propyl]-amino]-2-hydroxy-2-[2-[3-[hydroxy(1-oxo-2-decenyl)amino]propyl]amino]-2-oxoethyl]-4-oxobutanoic acid (rxn24206)